Organism: Homo sapiens
Source: PhosphoSitePlus regulatory sites

Modified sites with a known effect (7):
- Y37 phosphorylation: LINLGKNyEKAVNAM | domain IMD | process: cell motility, induced | PMID 21840312
- Y156 phosphorylation: GSRNALKyEHKEIEY | domain IMD | process: cell motility, induced | PMID 21840312
- Y163 phosphorylation: YEHKEIEyVETVTSR | domain IMD | process: cell motility, induced | PMID 21840312
- Y274 phosphorylation: SNVVRKDyDTLSKCS | process: cell motility, induced | PMID 21840312
- Y293 phosphorylation: PAPSGRAyTSPLIDM | process: cell motility, induced | PMID 21840312
- S331 phosphorylation: PSLQRSVsVATGLNM | function: molecular association, regulation | protein binding: p53 (disrupted) | PMID 28647685
- Y439 phosphorylation: VVIPPPDyLECLSMG | process: cell motility, induced | PMID 21840312

Protein: BAIAP2L1 (BAR/IMD domain containing adaptor protein 2 like 1)
Protein type: Adaptor/scaffold; Cytoskeletal
UniProt: Q9UHR4
